GABA shunt II (MetaCyc pathway; reactions matched in BKMS-react)

1. 2 L-glutamate + oxidized ferredoxin = L-glutamine + 2-oxoglutarate + reduced ferredoxin + 2 H+
   enzyme: glutamate synthase (ferredoxin) (EC 1.4.7.1) [Arabidopsis thaliana GLU1, GLU2]
   note: two-step reaction (see R00256+R10086); natural substrates, generic, protein
   ids: KEGG R00021; MetaCyc GLUTAMATE-SYNTHASE-FERREDOXIN-RXN; BRENDA BR36886
2. 4-aminobutanoate + 2-oxoglutarate = succinate semialdehyde + L-glutamate
   enzyme: acetylornithine transaminase (EC 2.6.1.11) [Saccharomyces cerevisiae S288C ARG8; Escherichia coli K-12 argD; Arabidopsis thaliana WIN1; Bacillus subtilis subsp. subtilis str. 168 argD]; beta-alanine—2-oxoglutarate transaminase (EC 2.6.1.120); 4-aminobutyrate-2-oxoglutarate transaminase (EC 2.6.1.19) [Homo sapiens ABAT; Mus musculus Abat; Saccharomyces cerevisiae S288C UGA1; Escherichia coli K-12 gabT, puuE; Bacillus subtilis subsp. subtilis str. 168 gabT]; alanine transaminase (EC 2.6.1.2) [Homo sapiens GPT, GPT2; Mus musculus Gpt, Gpt2; Saccharomyces cerevisiae S288C ALT1; Escherichia coli K-12 alaA, alaC; Arabidopsis thaliana ALAAT1, ALAAT2, GGAT1, GGAT2]; (S)-3-amino-2-methylpropionate transaminase (EC 2.6.1.22) [Homo sapiens ABAT; Mus musculus Abat; Bacillus subtilis subsp. subtilis str. 168 gabT]; diamine transaminase (EC 2.6.1.29) [Escherichia coli K-12 patA]; 5-aminovalerate transaminase (EC 2.6.1.48) [Escherichia coli K-12 gabT]
   note: natural substrates
   ids: KEGG R01648; MetaCyc GABATRANSAM-RXN; SABIO-RK 1785; BRENDA BR47437
3. succinate semialdehyde + NAD+ + H2O = succinate + NADH + H+
   enzyme: succinate-semialdehyde dehydrogenase [NAD(P)+] (EC 1.2.1.16) [Saccharomyces cerevisiae S288C UGA2; Escherichia coli K-12 sad]; aminobutyraldehyde dehydrogenase (EC 1.2.1.19) [Homo sapiens ALDH1A1, ALDH9A1, ALDH2; Mus musculus Aldh1a1, Aldh9a1, Aldh2; Escherichia coli K-12 patD, puuC; Arabidopsis thaliana ALDH10A8, ALDH10A9]; glycolaldehyde dehydrogenase (EC 1.2.1.21) [Escherichia coli K-12 aldA]; succinate-semialdehyde dehydrogenase (NAD+) (EC 1.2.1.24) [Homo sapiens ALDH2, ALDH5A1; Mus musculus Aldh2, Aldh5a1; Escherichia coli K-12 puuC; Arabidopsis thaliana ALDH5F1]; 2,5-dioxovalerate dehydrogenase (EC 1.2.1.26) [Bacillus subtilis subsp. subtilis str. 168 gucD]; aldehyde dehydrogenase (NAD+) (EC 1.2.1.3) [Homo sapiens ALDH1A1, ALDH1B1, ALDH3A2, ALDH3B2, ALDH7A1, ALDH9A1, ALDH2; Mus musculus Aldh1a1, Aldh1a7, Aldh1b1, Aldh3a2, Aldh3b2, Aldh3b3, Aldh7a1, Aldh9a1, Aldh2; Saccharomyces cerevisiae S288C ALD2, ALD3, HFD1; Arabidopsis thaliana ALDH22A1, ALDH2B4, ALDH2B7, ALDH2C4, ALDH3F1, ALDH3H1, ALDH3I1, ALDH7B4; Bacillus subtilis subsp. subtilis str. 168 ywdH, aldX, dhaS, aldY]; succinate-semialdehyde dehydrogenase (NADP+) (EC 1.2.1.79) [Escherichia coli K-12 gabD; Bacillus subtilis subsp. subtilis str. 168 gabD]; L-glutamate gamma-semialdehyde dehydrogenase (EC 1.2.1.88) [Homo sapiens ALDH4A1; Mus musculus Aldh4a1; Saccharomyces cerevisiae S288C PUT2; Escherichia coli K-12 putA; Arabidopsis thaliana ALDH12A1; Bacillus subtilis subsp. subtilis str. 168 putC, rocA]
   note: NADP+ (ec 1.2.1.16, see R00714); natural substrates
   ids: KEGG R00713; MetaCyc RXN0-5293_WOP,SUCCINATE-SEMIALDEHYDE-DEHYDROGENASE-RXN; SABIO-RK 1085; BRENDA BR29388_WOP
4. L-glutamate = 4-aminobutanoate + CO2
   enzyme: glutamate decarboxylase (EC 4.1.1.15) [Homo sapiens GAD1, GAD2; Mus musculus Gad1, Gad2; Saccharomyces cerevisiae S288C GAD1; Escherichia coli K-12 gadA, gadB; Arabidopsis thaliana GAD1, GAD2, GAD3, GAD4, GAD5]; tyrosine decarboxylase (EC 4.1.1.25) [Arabidopsis thaliana TYRDC]; sulfinoalanine decarboxylase (EC 4.1.1.29) [Homo sapiens CSAD, GADL1; Mus musculus Csad, Gadl1]
   note: natural substrates
   ids: KEGG R00261; MetaCyc GLUTDECARBOX-RXN; SABIO-RK 766; BRENDA BR275
Gene names in square brackets are Swiss-Prot proteins with that EC number.